salicylate biosynthesis III

Organisms with evidence: Populus trichocarpa, Arabidopsis thaliana, Catharanthus roseus, Cucumis sativus, Nicotiana tabacum
Source: PlantCyc 17.0

Identifier: PWY-981
Pathway class: Salicylate Biosynthesis
Linked pathways: (E)-cinnamoyl-CoA -> pinobanksin biosynthesis -> pinosylvin metabolism; salicylate -> volatile benzenoid biosynthesis I (ester formation); benzoyl-CoA -> benzoyl-CoA biosynthesis -> volatile benzenoid biosynthesis I (ester formation)
Expected taxonomic range: Viridiplantae; Bacteria
References: PMID 19996170, 11219576, 7479795, 11154339

Summary:
Salicylate is common throughout the plant kingdom and is also found in bacteria. It is an important regulator of induced plant resistance to pathogens. Salicylic acid can be synthesized from cinnamate. Previous isotope feeding experiments in tobacco and other higher plants, including rice, demonstrated that the direct precursor of salicylic acid is free benzoic acid [PMID 12231938, 9765542]. Benzoic acid is synthesized by cinnamate chain shortening reactions via the so-called β-oxidation, analogous to fatty acid β-oxidation [PMID 11219576]. Benzoic acid is then converted to salicylic acid by benzoic acid 2-hydroxylase [PMID 7479795]. Recent studies in tobacco indicated that conjugated benzoic acid, CoA thioesters or glucose esters, are more likely to be the precursors of salicylic acid [PMID 11154339]. More recent genetic studies in Arabidopsis have shown that salicylic acid can also be synthesized from chorismate and that the bulk of salicylic acid is produced from chorismate (see salicylate biosynthesis I) [PMID 11734859, 12167322].

Reactions in order:
1. benzoyl-CoA + dioxygen + a reduced [NADPH-hemoprotein reductase] => salicyl-CoA + H2O + an oxidized [NADPH-hemoprotein reductase] (EC 1.14.14; RXN-2008)
   enzyme: benzoic acid 2-hydroxylase [Nicotiana tabacum], gene not recorded; evidence: PMID 7479795. Note: Benzoic acid 2-hydroxylase (BA2H) has been partially purified. It is a soluble protein.
2. salicyl-CoA + H2O => H+ + salicylate + coenzyme A (EC 3.1.2; RXN-2009)
   no enzyme is linked to this step in the database
